Organism: Homo sapiens
Source: miRTarBase
Content: experimentally tested microRNA to target interactions; genes are those of the organism named

Repressed targets with strong evidence (1):
- PTPN6 (protein tyrosine phosphatase non-receptor type 6): Luciferase reporter assay, qRT-PCR, Western blot, MTT; PMID 26081980

Weak evidence from HITS-CLIP, PMID 19536157 (6):
IREB2, PAFAH2, PDE6B, TGFBR2, YWHAZ, ZNF555

Weak evidence from HITS-CLIP, PMID 22927820 (2):
- EIF2AK2 (eukaryotic translation initiation factor 2 alpha kinase 2)
- SYT15 (synaptotagmin 15)

Weak evidence from HITS-CLIP, PMID 23313552 (103):
ACBD7, ACOT2, AGBL5, AKNA, ALG10B, ANKRD40, AP1S3, ARL10, AS3MT, ATP6V0D2, BPNT1, C1orf174, C3, C5AR2, C6orf141, CACNG8, CAMLG, CD209, CD300LG, CDC73, CENPM, CPE, CYB561, CYCS, DHODH,
DTD2, EIF2S3, EIF3L, ENTREP3, ERN1, EVI5, FBRS, FLOT2, GABPB1, GLUL, GPKOW, GPRC5A, GSTCD, GXYLT2, HJURP, IFNAR2, IKBKG, MICOS10, MOB3A, MRNIP, MRPS30, MSANTD4, MSL2, MXRA7, MYH9,
NDEL1, NDUFS5, NEK9, NOTO, NPR1, NUP210, PACS2, PAK1IP1, PARP2, PDP2, PER2, PLA2G4A, PLEKHG2, POLR1E, POPDC1, PSMC4, PTBP2, QDPR, RGS9BP, RNASEH2B, RPF2, RPS27A, SCARF1, SCNM1, SEPHS1,
SHOC2, SIKE1, SINHCAF, SIRAL2, SLC24A4, SLC36A2, SLC60A1, SOAT1, SPAST, SPINDOC, SRD5A1, STEEP1, TCF23, TFDP2, TMCO1, TMEM216, TPM3, TSPYL1, TXNDC16, UMPS, WSB1, ZBTB8B, ZNF33A, ZNF442, ZNF566,
ZNF695, ZNF99, ZSWIM1

Weak evidence from HITS-CLIP, PMID 23706177 (15):
- AGXT2 (alanine--glyoxylate aminotransferase 2)
- SLC11A2 (solute carrier family 11 member 2)
- PRXL2C (peroxiredoxin like 2C)
- EVC (EvC ciliary complex subunit 1)
- MAPK1IP1L (mitogen-activated protein kinase 1 interacting protein 1 like)
- SLC15A1 (solute carrier family 15 member 1)
- PGPEP1 (pyroglutamyl-peptidase I)
- PLEKHB2 (pleckstrin homology domain containing B2)
- PAQR7 (progestin and adipoQ receptor family member 7)
- SNRPD1 (small nuclear ribonucleoprotein D1 polypeptide)
- ABHD15 (abhydrolase domain containing 15)
- SCAI (suppressor of cancer cell invasion)
- ZNF638 (zinc finger protein 638)
- CASP8 (caspase 8)
- EXOSC2 (exosome component 2)

Weak evidence from HITS-CLIP, PMID 23824327 (121):
- ZNF665 (zinc finger protein 665)
- IPCEF1 (interaction protein for cytohesin exchange factors 1)
- LY6G5B (lymphocyte antigen 6 family member G5B)
- CCDC77 (coiled-coil domain containing 77)
- CCDC68 (coiled-coil domain containing 68)
- FBXW2 (F-box and WD repeat domain containing 2)
- ZNF674 (zinc finger protein 674)
- ZNF607 (zinc finger protein 607)
- SCUBE3 (signal peptide, CUB domain and EGF like domain containing 3)
- FOSL2 (FOS like 2, AP-1 transcription factor subunit)
- LINC00598 (long independently transcribed non-coding RNA 598)
- ZNF783 (zinc finger protein 783)
- ZC3H8 (zinc finger CCCH-type containing 8)
- MBL2 (mannose binding lectin 2)
- TRAF1 (TNF receptor associated factor 1)
- PGAM5 (PGAM family member 5, mitochondrial serine/threonine protein phosphatase)
- LZIC (leucine zipper and CTNNBIP1 domain containing)
- TRAPPC2 (trafficking protein particle complex subunit 2)
- NR2F6 (nuclear receptor subfamily 2 group F member 6)
- CLPB (ClpB family mitochondrial disaggregase)
- CASP16P (caspase 16, pseudogene)
- NRXN3 (neurexin 3)
- TIMM50 (translocase of inner mitochondrial membrane 50)
- GRSF1 (G-rich RNA sequence binding factor 1)
- CARD6 (caspase recruitment domain family member 6)
- SLC29A4 (solute carrier family 29 member 4)
- PRECSIT (p53 regulated carcinoma associated Stat3 activating long intergenic non-protein coding transcript)
- TASOR (transcription activation suppressor)
- RRM2 (ribonucleotide reductase regulatory subunit M2)
- ZNF581 (zinc finger protein 581)
- KIF1B (kinesin family member 1B)
- MPV17L (MPV17 mitochondrial inner membrane protein like)
- RABAC1 (Rab acceptor 1)
- ZNF583 (zinc finger protein 583)
- NUP85 (nucleoporin 85)
- TNPO3 (transportin 3)
- CENPN (centromere protein N)
- PRRG4 (proline rich and Gla domain 4)
- CRKL (CRK like proto-oncogene, adaptor protein)
- AQP6 (aquaporin 6)
- STX7 (syntaxin 7)
- DNAH9 (dynein axonemal heavy chain 9)
- MPHOSPH8 (M-phase phosphoprotein 8)
- HUS1 (HUS1 checkpoint clamp component)
- GREB1 (growth regulating estrogen receptor binding 1)
- PHKG2 (phosphorylase kinase catalytic subunit gamma 2)
- DCTN6 (dynactin subunit 6)
- TNS4 (tensin 4)
- BROX (BRO1 domain and CAAX motif containing)
- ENAH (ENAH actin regulator)
- IRGQ (immunity related GTPase Q)
- MPPE1 (metallophosphoesterase 1)
- ABHD17B (abhydrolase domain containing 17B, depalmitoylase)
- BLOC1S3 (biogenesis of lysosomal organelles complex 1 subunit 3)
- NDRG3 (NDRG family member 3)
- CHORDC1 (cysteine and histidine rich domain containing 1)
- TAF8 (TATA-box binding protein associated factor 8)
- SHB (SH2 domain containing adaptor protein B)
- RPH3AL (rabphilin 3A like (without C2 domains))
- SYNJ2BP (synaptojanin 2 binding protein)
- SLC25A34 (solute carrier family 25 member 34)
- KLHL23 (kelch like family member 23)
- MRPL49 (mitochondrial ribosomal protein L49)
- ARSA (arylsulfatase A)
- LRRC47 (leucine rich repeat containing 47)
- BAZ2A (bromodomain adjacent to zinc finger domain 2A)
- MIDEAS (mitotic deacetylase associated SANT domain protein)
- WHAMM (WASP homolog associated with actin, golgi membranes and microtubules)
- GPR75 (G protein-coupled receptor 75)
- ZNF766 (zinc finger protein 766)
- UGGT1 (UDP-glucose glycoprotein glucosyltransferase 1)
- PCDHA6 (protocadherin alpha 6)
- NLRC3 (NLR family CARD domain containing 3)
- FUT2 (fucosyltransferase 2 (H blood group))
- TNFSF15 (TNF superfamily member 15)
- PLCE1 (phospholipase C epsilon 1)
- PAQR5 (progestin and adipoQ receptor family member 5)
- NMUR1 (neuromedin U receptor 1)
- TLN1 (talin 1)
- PATJ (PATJ crumbs cell polarity complex component)
- SNX27 (sorting nexin 27)
- ZNF623 (zinc finger protein 623)
- IGF1 (insulin like growth factor 1)
- TMEM59 (transmembrane protein 59)
- SLC16A4 (solute carrier family 16 member 4)
- ZNF141 (zinc finger protein 141)
- ZNF770 (zinc finger protein 770)
- SNX9 (sorting nexin 9)
- ZNF500 (zinc finger protein 500)
- CDKAL1 (CDKAL1 threonylcarbamoyladenosine tRNA methylthiotransferase)
- SLC30A6 (solute carrier family 30 member 6)
- UTP15 (UTP15 small subunit processome component)
- ZNF749 (zinc finger protein 749)
- SMAD9 (SMAD family member 9)
- RPP38-DT (RPP38 divergent transcript)
- OGFRL1 (opioid growth factor receptor like 1)
- MRPS16 (mitochondrial ribosomal protein S16)
- ZNF681 (zinc finger protein 681)
- MANSC1 (MANSC domain containing 1)
- ZNF43 (zinc finger protein 43)
- UQCRQ (ubiquinol-cytochrome c reductase complex III subunit VII)
- THAP1 (THAP domain containing 1)
- MUC20 (mucin 20, cell surface associated)
- CDK19 (cyclin dependent kinase 19)
- POLR1G (RNA polymerase I subunit G)
- OLFML2A (olfactomedin like 2A)
- PLEKHA6 (pleckstrin homology domain containing A6)
- ANP32E (acidic nuclear phosphoprotein 32 family member E)
- EXOSC6 (exosome component 6)
- ARSK (arylsulfatase family member K)
- MAK (male germ cell associated kinase)
- SLC10A6 (solute carrier family 10 member 6)
- SHOX (SHOX homeobox)
- TRPM7 (transient receptor potential cation channel subfamily M member 7)
- PTRH2 (peptidyl-tRNA hydrolase 2)
- TIAL1 (TIA1 cytotoxic granule associated RNA binding protein like 1)
- FBXW8 (F-box and WD repeat domain containing 8)
- ZNF891 (zinc finger protein 891)
- ANGPT4 (angiopoietin 4)
- PPEF2 (protein phosphatase with EF-hand domain 2)
- PDPN (podoplanin)

Weak evidence from HITS-CLIP, PMID 24906430 (2):
NOP14 BICD2

Weak evidence from HITS-CLIP, PMID 27418678 (5):
- CASTOR2 (cytosolic arginine sensor for mTORC1 subunit 2)
- PCNP (PEST proteolytic signal containing nuclear protein)
- SLC25A53 (solute carrier family 25 member 53)
- MATN3 (matrilin 3)
- MARVELD2 (MARVEL domain containing 2)

Weak evidence from PAR-CLIP, PMID 20371350 (4):
- SEC14L5 (SEC14 like lipid binding 5)
- ARID1A (AT-rich interaction domain 1A)
- CKAP2L (cytoskeleton associated protein 2L)
- IER5 (immediate early response 5)

Weak evidence from PAR-CLIP, PMID 21572407 (15):
- ACOX1 (acyl-CoA oxidase 1)
- AHCYL2 (adenosylhomocysteinase like 2)
- CBY3 (chibby family member 3)
- CDV3 (CDV3 homolog)
- HEYL (hes related family bHLH transcription factor with YRPW motif like)
- KIAA0408 (KIAA0408)
- LONRF1 (LON peptidase N-terminal domain and ring finger 1)
- MORN4 (MORN repeat containing 4)
- MRE11 (MRE11 double strand break repair nuclease)
- MRI1 (methylthioribose-1-phosphate isomerase 1)
- MXD1 (MAX dimerization protein 1)
- PPM1L (protein phosphatase, Mg2+/Mn2+ dependent 1L)
- SIGLEC9 (sialic acid binding Ig like lectin 9)
- SLC2A5 (solute carrier family 2 member 5)
- SLFN12L (schlafen family member 12 like)

Weak evidence from PAR-CLIP, PMID 22012620 (4):
SALL1 TFCP2L1 ZNF81 CMSS1

Weak evidence from PAR-CLIP, PMID 22100165 (11):
- ATP5F1C (ATP synthase F1 subunit gamma)
- B4GALT7 (beta-1,4-galactosyltransferase 7)
- GAGE1 (G antigen 1)
- GSPT1 (G1 to S phase transition 1)
- HAPSTR1 (HUWE1 associated protein modifying stress responses)
- MICA (MHC class I polypeptide-related sequence A)
- MMP15 (matrix metallopeptidase 15)
- PAPOLG (poly(A) polymerase gamma)
- SLC35E2A (solute carrier family 35 member E2A (pseudogene))
- TMEM132E-DT (TMEM132E divergent transcript)
- ZNF431 (zinc finger protein 431)

Weak evidence from PAR-CLIP, PMID 23446348 (15):
ARHGAP11A, CDC14B, GADL1, HACD2, IRAK4, PRIM1, RSRC1, SLC25A45, SLPI, TMEM145, VPS26C, ZNF587, ZNF641, ZNF805, ZXDB

Weak evidence from PAR-CLIP, PMID 23592263 (87):
ABCF1 AGAP9 AGTRAP AKAP5 APAF1 APOLD1 ARHGAP1 ASB6 ATP13A4 ATP5F1A B3GALNT2 BBC3 BLOC1S2 BPTF BTD CAD CCDC125 CLCN5 CRY2 CTSV CYP51A1 CYP8B1 DDN DVL3 EGF
FNDC3B FSCN1 GABRR2 GDE1 GTPBP10 HASPIN HAVCR1 HRNR HSD3B7 HSP90B1 IL17RB KLF2 KLLN LCLAT1 LHPP LIPC LIX1L MPLKIP MSANTD3 MTMR10 NOA1 NUCB2 NUFIP2 PARS2 PEG10
PFAS PLLP PPP1R15B PTGES3L RAB36 RAP2B RGL2 RNF20 SDE2 SERBP1 SLC35F1 SNX22 SPPL2A SSBP2 TBC1D19 TCEA3 THSD4 TMED10 TMEM184C TMEM239 TOR1AIP2 TUBB2A VPS35 XKR4 XPNPEP3
ZC3H6 ZMYM1 ZNF264 ZNF394 ZNF573 ZNF585B ZNF589 ZNF639 ZNF669 ZNF786 ZNF844 ZNRF3

Weak evidence from PAR-CLIP, PMID 24398324 (2):
E2F6, PLAGL2

Weak evidence from PAR-CLIP, PMID 26701625 (20):
BBS5 CLDN4 DR1 ECE1 EIF1AD EIF4H H2AC11 HOOK3 KIAA0513 LINC01556 MLLT1 PIGW RHBDD1 SNAPC3 TERF2 TIFA TOLLIP TOMM40L TUBB UNC93B1

Weak evidence from PAR-CLIP, PMID 27292025 (92):
ABCB7, AMD1, ARMH3, ASPA, ATM, BCKDK, BRIP1, BTLA, C10orf71, C7, CGNL1, CHMP1B, DTWD2, DYNC1LI2, ERCC1, ERGIC1, F2, FDXACB1, GLMP, GNAI3, GNE, GOLGA3, GPR37L1, GTF3C6, HAUS3,
HOMEZ, HSD17B13, IRAK2, KIF3A, KNL1, KRTAP9-6, LPXN, MED7, MISO1, MMS22L, MRTO4, MSMO1, MTPAP, NPY4R, NT5DC3, NUCB1, NUDT7, NUP205, POFUT2, PPFIBP1, PPIL4, PTGR2, PTK6, QSOX1, QTRT2,
RASA4, RASSF9, RFLNB, RNF125, RTL8C, SERTAD1, SETD9, SFMBT2, SGSM2, SH3BP2, SH3RF2, SHMT1, SLC41A2, SRRD, SRSF7, STEAP2, STYX, SUSD1, SYNGR2, TBC1D24, TBCCD1, TEDDM1, TGS1, TIMELESS, TMEM170A,
TMPRSS4, TTL, TYRO3, ULBP3, USP1, UTP11, VCAM1, WFDC8, WT1, ZNF101, ZNF124, ZNF440, ZNF490, ZNF747, ZNF790, ZSCAN22, ZSCAN29

microRNA: hsa-miR-4649-3p
